MNXR183635: reaction in the MetaNetX namespace

Reaction: 4alpha-methylhydroxy-5alpha-cholest-7,24-dien-3beta-ol + 2 FERRICYTOCHROME-B5 + H2O = 2 FERROCYTOCHROME-B5 + O2 + 4alpha-methyl-5alpha-cholesta-7,24-dien-3beta-ol
Not balanced or not checked.
Compounds:
- 4alpha-methylhydroxy-5alpha-cholest-7,24-dien-3beta-ol (MNXM10261; metacycM:CPD-23713), C28H46O2, charge 0, SMILES CC(C)=CCC[C@@H](C)[C@H]1CC[C@H]2C3=CC[C@H]4[C@H](CO)[C@@H](O)CC[C@]4(C)[C@H]3CC[C@]12C
- FERRICYTOCHROME-B5 (MNXM726595; seedM:cpd27029), C34H30FeN4O4*, charge -1, SMILES [*][Fe-]123N4C5=CC6=C(C=C)C(C)=C(C=C7C(C)=C(CCC(=O)[O-])C(=[N+]71)[CH+]C1=C(CCC(=O)[O-])C(C)=C(C=C4C(C=C)=C5C)N12)N63
- H2O (WATER; mnx:WATER), H2O, charge 0, SMILES [H]O[H]
- FERROCYTOCHROME-B5 (MNXM726613; seedM:cpd27031), C34H30FeN4O4*, charge -2, SMILES [*][Fe-2]123N4C5=CC6=C(C=C)C(C)=C(C=C7C(C)=C(CCC(=O)[O-])C(=[N+]71)[CH+]C1=C(CCC(=O)[O-])C(C)=C(C=C4C(C=C)=C5C)N12)N63
- O2 (MNXM735438; chebi:15379), O2, charge 0, SMILES O=O
- 4alpha-methyl-5alpha-cholesta-7,24-dien-3beta-ol (MNXM8154; metacycM:CPD-12860), C28H46O, charge 0, SMILES CC(C)=CCC[C@@H](C)[C@H]1CC[C@H]2C3=CC[C@H]4[C@H](C)[C@@H](O)CC[C@]4(C)[C@H]3CC[C@]12C

The same reaction in each source database:
- ModelSEED rxn40727: O2 + 2 H+ + 24-dehydrolophenol + 2 FERROCYTOCHROME-B5 = H2O + 4alpha-hydroxymethyl-5alpha-cholesta-7,24-dien-3beta-ol + 2 FERRICYTOCHROME-B5
